Reaction: Glycogen, structure 3 (glycogenin-7[1,4-Glc]) (MNXM11715) + D-glucose (MNXM1364061) = Phosphorylase-limit dextrin (glycogenin-1,6{4[1,4-Glc], 4[1,4-Glc]}) (MNXM12672) + H2O (WATER)
Not balanced or not checked.

The same reaction in each source database:
- BiGG: D-Glucose + Glycogen, structure 3 (glycogenin-7[1,4-Glc]) = H2O H2O + Phosphorylase-limit dextrin (glycogenin-1,6{4[1,4-Glc], 4[1,4-Glc]})

Names: Glycogen debranching enzyme

Source identifiers: BiGG GLDBRAN
MetaNetX MNXR100242
